TRNA modification in Yersinia pestis

Class: tRNA modification

Member: tRNA-cytidine(32) 2-sulfurtransferase, gene ttcA (YPO2335), UniProt Q7CIP8, EC 2.8.1.-
  cytidine(32) in tRNA + S-sulfanyl-L-cysteinyl-[cysteine desulfurase] + AH2 + ATP => 2-thiocytidine(32) in tRNA + L-cysteinyl-[cysteine desulfurase] + A + AMP + diphosphate + H(+) [RHEA:57048]
  Cofactors: Mg(2+), [4Fe-4S] cluster
  Location: Cytoplasm
  Evidence for the pathway: by sequence model
Member: Sulfur carrier protein TusA, gene tusA (YPO3821), UniProt Q8ZAI0
  Location: Cytoplasm
  Function: Sulfur carrier protein involved in sulfur trafficking in the cell. Part of a sulfur-relay system required for 2-thiolation during synthesis of 2-thiouridine of the modified wobble base 5-methylaminomethyl-2-thiouridine (mnm(5)s(2)U) in tRNA. Interacts with IscS and stimulates its cysteine desulfurase activity. Accepts an activated sulfur from IscS, which is then transferred to TusD, and thus determines the direction of sulfur flow from IscS to 2-thiouridine formation. Also appears to be involved in sulfur transfer for the biosynthesis of molybdopterin.
  Evidence for the pathway: by sequence model
